MNXR200537: reaction in the MetaNetX namespace

Reaction: dimethylmercury + H(+) = methylmercury + methane
Mass and charge balanced.
Compounds:
- dimethylmercury (MNXM1560916; metacycM:CPD-26631), C2H6Hg, charge 0, SMILES C[Hg]C
- H(+) (MNXM1; mnx:PROTON), H, charge 1, SMILES [H+]
- methylmercury (MNXM19345; chebi:49747), CH3Hg, charge 1, SMILES [H]C([H])([H])[Hg+]
- methane (MNXM739586; chebi:16183), CH4, charge 0, SMILES [H]C([H])([H])[H]

The same reaction in each source database:
- MetaCyc RXN-24096: dimethylmercury + H+ => methylmercury + methane
